DCP2: pathway-derived functional interactions
Reactome functional interaction network. Organism: Homo sapiens.

- DCP2 acts on [catalysis] LSM1, LSM2, LSM3, LSM4, LSM5, LSM6, LSM7, PATL1.
- DCP2 inhibits (-) and is acted on by [activation, inhibition] ATF4.
- DCP2 is functionally linked, without direction, to [same complex, shared input] DCP1A, DIS3, EXOSC1, EXOSC2, EXOSC3, EXOSC4, EXOSC5, EXOSC6, EXOSC7, EXOSC8, EXOSC9, KHSRP, PARN, TNPO1, XRN1, ZFP36, ZFP36L1.
- DCP2 is functionally linked, without direction, to [same complex] DCP1B, DDX6, EDC3, EDC4.